Pathway: L-histidine biosynthesis
Organism: Salmonella agona (strain SL483)

Class: Amino-acid biosynthesis

Sub-pathway: L-histidine from 5-phospho-alpha-D-ribose 1-diphosphate
Step 1 of 9: ATP phosphoribosyltransferase, gene hisG (SeAg_B2196), UniProt B5EX38, EC 2.4.2.17
  1-(5-phospho-beta-D-ribosyl)-ATP + diphosphate = 5-phospho-alpha-D-ribose 1-diphosphate + ATP [RHEA:18473]
  Cofactors: Mg(2+)
  Regulation: Feedback inhibited by histidine.
  Location: Cytoplasm
  Function: Catalyzes the condensation of ATP and 5-phosphoribose 1-diphosphate to form N'-(5'-phosphoribosyl)-ATP (PR-ATP). Has a crucial role in the pathway because the rate of histidine biosynthesis seems to be controlled primarily by regulation of HisG enzymatic activity.
  Evidence for the pathway: by sequence model
Step 4 of 9: 1-(5-phosphoribosyl)-5-[(5-phosphoribosylamino)methylideneamino] imidazole-4-carboxamide isomerase, gene hisA (SeAg_B2201), UniProt B5EX43, EC 5.3.1.16
  1-(5-phospho-beta-D-ribosyl)-5-[(5-phospho-beta-D-ribosylamino)methylideneamino]imidazole-4-carboxamide = 5-[(5-phospho-1-deoxy-D-ribulos-1-ylimino)methylamino]-1-(5-phospho-beta-D-ribosyl)imidazole-4-carboxamide [RHEA:15469]
  Location: Cytoplasm
  Evidence for the pathway: by sequence model
Step 5 of 9: Imidazole glycerol phosphate synthase subunit HisF, gene hisF (SeAg_B2202), UniProt B5EX44, EC 4.3.2.10
  5-[(5-phospho-1-deoxy-D-ribulos-1-ylimino)methylamino]-1-(5-phospho-beta-D-ribosyl)imidazole-4-carboxamide + L-glutamine = D-erythro-1-(imidazol-4-yl)glycerol 3-phosphate + 5-amino-1-(5-phospho-beta-D-ribosyl)imidazole-4-carboxamide + L-glutamate + H(+) [RHEA:24793]
  Location: Cytoplasm
  Evidence for the pathway: by sequence model
Step 7 of 9: Histidinol-phosphate aminotransferase, gene hisC (SeAg_B2198), UniProt B5EX40, EC 2.6.1.9
  L-histidinol phosphate + 2-oxoglutarate = 3-(imidazol-4-yl)-2-oxopropyl phosphate + L-glutamate [RHEA:23744]
  Cofactors: pyridoxal 5'-phosphate
  Evidence for the pathway: by sequence model
